Candidate Homo sapiens genes, from OCR of the figure and alias matching: PTCRA

Caption: Pathways of acetate metabolism. Acetate can be produced via the Pta-AckA pathway or PoxB and consumed via the AckA-Pta pathway or Acs. Acetyl-CoA can then enter the TCA cycle or the glyoxylate bypass. Labeled genes are those used in this study.
Paper: Extracellular Acidic pH Inhibits Acetate Consumption by Decreasing Gene Transcription of the Tricarboxylic Acid Cycle and the Glyoxylate Shunt. James S. Orr, et al. J Bacteriol. 2019 Jan 15;201(2):e00410-18. PMC6304666, F1
Pathway figure: Pathways of acetate metabolism
